Organism: Homo sapiens
Source: HGNC, mainclass

Members (5):
- PLAAT1, PLAAT2, PLAAT3, PLAAT4, PLAAT5

Category: Phospholipase A and acyltransferase family